Curated chemical-gene interactions, Comparative Toxicogenomics Database
Organism: Canis lupus familiaris

Interactions in context:
- the compound inhibits the reaction [mastoparan results in increased secretion of HEXB protein] (PMID 21671308)

Compound: Pertussis Toxin (MeSH D037342)
